EC 3.4.23.B4: Feline immunodeficiency virus protease (BRENDA) (part 1 of 2)
Reaction: the enzyme seems to have a preference for Val in P1' and Phe in P1. In contrast to the HIV-1 protease the feline immunodeficiency virus protease does not cleave the peptide KSGVFVQNGLVK at the Phe-Val bond. Gln in P2' may be inhibitory. In contrast to HIV-1 protease the feline immunodeficiency virus protease does not cleave peptide KSGNFVVNGLVK at the Phe-Val bond. Asn in P2 may be inhibitory
Class: Hydrolases > Acting on peptide bonds (peptidases) > Aspartic endopeptidases
Synonyms: feline immunodeficiency virus protease, Feline immunodeficiency virus retropepsin, FIV PR, FIV protease, FIV retropepsin, FIV-PR, More

Kervinen, J.; Lubkowski, J.; Zdanov, A.; Bhatt, D.; Dunn, B.M.; Hui, K.Y.; Powell, D.J.; Kay, J.; Wlodawer, A.; Gustchina, A. Toward a universal inhibitor of retroviral proteases: comparative analysis of the interactions of LP-130 complexed with proteases from HIV-1, FIV, and EIAV (1998), Protein Sci., 7, 2314-2323.
Organisms: feline immunodeficiency virus
Protein: pol (P16088)
Crystal structure: hanging-drop vapor diffusion technique, crystals are grown at 4°C, crystal structure of the enzyme in complex with LP-130

Laco G.S.; Schalk-Hihi C.; Lubkowski J.; Morris G.; Zdanov A.; Olson A.; Elder J.H.; Wlodawer A.; Gustchina A. Crystal structures of the inactive D30N mutant of feline immunodeficiency virus protease complexed with a substrate and an inhibitor (1997), Biochemistry, 36, 10696-10708.
Organisms: feline immunodeficiency virus
Protein: pol (P16088) (pol (P16088): isolate Petaluma)
Inhibitors (-): LP-149 (i.e. Ac-NA-Val-Sta-Glu-NA-NH2)
Variants: D30N; D30N (inactive mutant enzyme)
Molecular weight: 13300 Da (ionization mass spectrometry)
Crystal structure: complex of the D30N mutant enzyme with the statine-based inhibitor LP-149 as well as with a substrate based on a modification of the inhibitor, LP-149S

Lee, T.; Laco, G.S.; Torbett, B.E.; Fox, H.S.; Lerner, D.L.; Elder, J.H.; Wong, C.H. Analysis of the S3 and S3' subsite specificities of feline immunodeficiency virus (FIV) protease: development of a broad-based protease inhibitor efficacious against FIV, SIV, and HIV in vitro and ex vivo (1998), Proc. Natl. Acad. Sci. USA, 95, 939-944.
Organisms: feline immunodeficiency virus
Variants: G5I/N55T/C84K autoproteolysis-resistant mutant, no significant change in Km or turnover number values between the mutant enzyme and the wild-type enzyme
Molecular weight: 10790 matrix-assisted laser desorption ionization analysis
Cloning: mutant enzmyes V59I, Q99V and G5I/N55T/C84K, expression in Escherichia coli BL21 cells

Lee, T.; Le, V.D.; Lim, D.; Lin, Y.C.; Morris, G.M.; Wong, A.L.; Olson, A.J.; Elder, J.H.; Wong, C.H. Development of a new type of protease inhibitors, efficacious against FIV and HIV variants (1999), J. Am. Chem. Soc., 121, 1145-1155.
Organisms: feline immunodeficiency virus
Protein: pol (P16088)
Inhibitors (-): RO3 1-8959; Ro31-8959
Ki: 0.076 mM for Ro31-8959 (pH 5.25, 37°C)

Qian, X.; Moris-Varas, F.; Fitzgerald, M.C.; Wong, C.H. C2-symmetrical tetrahydroxyazepanes as inhibitors of glycosidases and HIV/FIV proteases (1996), Bioorg. Med. Chem., 4, 2055-2069.
Organisms: feline immunodeficiency virus
Inhibitors (-): (3S,4R,5R,6S)-3,4-di-O-(3'-fluorobenzyl)-N-methyl-3,4,5,6-tetrahydroxyazepane N-oxide (weak); (3S,4R,5R,6S)-3,6-di-O-(3',5'-difluorobenzyl)-3,4,5,6-tetrahydroxyazepane (IC50: 0.67 mM); (3S,4R,5R,6S)-3,6-di-O-(3'-fluorobenzyl)-3,4,5,6-tetrahydroxyazepane (IC50: 1.4 mM)
IC50: 0.67 mM for (3S,4R,5R,6S)-3,6-di-O-(3',5'-difluorobenzyl)-3,4,5,6-tetrahydroxyazepane (IC50: 0.67 mM); 1.4 mM for (3S,4R,5R,6S)-3,6-di-O-(3'-fluorobenzyl)-3,4,5,6-tetrahydroxyazepane (IC50: 1.4 mM)

Li, M.; Morris, G.M.; Lee, T.; Laco, G.S.; Wong, C.H.; Olson, A.J.; Elder, J.H.; Wlodawer, A.; Gustchina, A. Structural studies of FIV and HIV-1 proteases complexed with an efficient inhibitor of FIV protease (2000), Proteins, 38, 29-40.
Organisms: feline immunodeficiency virus
Inhibitors (-): C2-symmetric inhibitor TL-3, which contains (1S,2R,3R,4S)-1,4-diamino-1,4-dibenzyl-2,3-diol as the P1-P1' unit and Ala at p3/p3' positions
Variants: Q99V (mutant enzyme shows decreased inhibition constant with C2-symmetric inhibitor TL-3 compared to wild-type enzyme); V59I (mutant enzyme shows decreased inhibition constant with C2-symmetric inhibitor TL-3 compared to wild-type enzyme)
Crystal structure: wild-type and mutant enzymes V59I and Q99V are cocrystallized with the C2-symmetric inhibitor TL-3, which contains (1S,2R,3R,4S)-1,4-diamino-1,4-dibenzyl-2,3-diol as the P1-P1' unit and Ala at P3/P3' positions

Lin, Y.C.; Beck, Z.; Morris, G.M.; Olson, A.J.; Elder, J.H. Structural basis for distinctions between substrate and inhibitor specificities for feline immunodeficiency virus and human immunodeficiency virus proteases (2003), J. Virol., 77, 6589-6600.
Organisms: feline immunodeficiency virus
Protein: pol (P16088)
Substrates and products: Ala-Leu-Thr-(4-aminobenzoic acid)-Lys-Val-Gln-p-NO2-Phe-Val-Gln-Ser-Lys-Gly + H2O -> Ala-Leu-Thr-(4-aminobenzoic acid)-Lys-Val-Gln + p-NO2-Phe-Val-Gln-Ser-Lys-Gly; Ala-Leu-Thr-Lys-Val-Gln-Val-Val-Gln-Ser-Lys-Gly + H2O -> Ala-Leu-Thr-Lys-Val-Gln + Val-Val-Gln-Ser-Lys-Gly; Thr-Ile-Met-Met-Gln-Arg + H2O -> Thr-Ile-Met + Met-Gln-Arg
Inhibitors (-): KI-values for multiple-substitution mutants constructed by replacing the residues in and around the active site of the enzyme with structurally equivalent residues of HIV-1 protease. Non of the potent HIV-1 inhibitors - saquinavir, ritonavir, nelfinavir and JE-2147 - are good inhibitors for the wild-type enzyme
KM: Km-values for multiple-substitution mutants constructed by replacing the residues in and around the active site of the enzyme with structurally equivalent residues of HIV-1 protease; 0.0204 mM for Ala-Leu-Thr-Lys-Val-Gln-Val-Val-Gln-Ser-Lys-Gly (pH 5.25, wild-type enzyme)
kcat: 3.01 s-1 for Ala-Leu-Thr-Lys-Val-Gln-Val-Val-Gln-Ser-Lys-Gly (pH 5.25, wild-type enzyme)
Variants: multiple-substitution mutants are constructed by replacing the residues in and around the active site of the enzyme with structurally equivalent residues of HIV-1 protease. The findings indicate that maintainance of both substrate and inhibitor specificity as a function of interactions between residues both inside and outside the active site

Beck, Z.Q.; Lin, Y.C.; Elder, J.H. Molecular basis for the relative substrate specificity of human immunodeficiency virus type 1 and feline immunodeficiency virus proteases (2001), J. Virol., 75, 9458-9469.
Organisms: feline immunodeficiency virus
Protein: pol (P16088)
Substrates and products: Ac-Lys-Ser-Gly-Val-Phe-Val-Val-Asn-Gly-Lys-NH2 + H2O -> Ac-Lys-Ser-Gly-Val-Phe + Val-Val-Asn-Gly-Lys-NH2; Arg-Ala-Leu-Thr-Lys-(4-aminobenzoic acid)-Val-Gln-Phe-(NO2)-Val-Gln-Ser-Lys-Gly-Arg-NH2 + H2O -> Arg-Ala-Leu-Thr-Lys-(4-aminobenzoic acid)-Val-Gln + Phe-(NO2)-Val-Gln-Ser-Lys-Gly-Arg-NH2; Lys-Gly-Ser-Gly-Ala-Leu-Thr-Asn-Ala-Val-Leu-Val-Pro-Lys + H2O -> Lys-Gly-Ser-Gly-Ala-Leu-Thr-Asn + Ala-Val-Leu-Val-Pro-Lys; Lys-Gly-Ser-Gly-Ala-Met-Val-Asn-Gln-Ala-Leu-Val-Pro-Lys + H2O -> Lys-Gly-Ser-Gly-Ala-Met-Val-Asn + Gln-Ala-Leu-Val-Pro-Lys; Lys-Gly-Ser-Gly-Gly-Arg-Ile-Asn-Val-Ala-Leu-Val-Pro-Lys + H2O -> Lys-Gly-Ser-Gly-Gly-Arg-Ile-Asn + Val-Ala-Leu-Val-Pro-Lys; Lys-Gly-Ser-Gly-Ile-Tyr-Thr-Val-Gln-Ser-Leu-Val-Pro-Lys + H2O -> Lys-Gly-Ser-Gly-Ile-Tyr + Thr-Val-Gln-Ser-Leu-Val-Pro-Lys; Lys-Gly-Ser-Gly-Leu-Thr-Met-Val-Thr-Gln-Leu-Val-Pro-Lys + H2O -> Lys-Gly-Ser-Gly-Leu-Thr-Met + Val-Thr-Gln-Leu-Val-Pro-Lys; Lys-Gly-Ser-Gly-Thr-Trp-Met-Val-His-Ser-Leu-Val-Pro-Lys + H2O -> Lys-Gly-Ser-Gly-Thr-Trp + Met-Val-His-Ser-Leu-Val-Pro-Lys; Lys-Gly-Ser-Gly-Val-Phe-Ala-Val-Thr-Gln-Leu-Val-Pro-Lys + H2O -> Lys-Gly-Ser-Gly-Val-Phe + Ala-Val-Thr-Gln-Leu-Val-Pro-Lys; Lys-Gly-Ser-Gly-Val-Tyr-Gln-Leu-Ser-Ala-Leu-Val-Pro-Lys -> ? (two cleavage sites: Tyr-Gln and Leu-Ser); Lys-Ser-Gly-Ile-Phe-Val-Val-Asn-Gly-Leu-Val-Lys + H2O -> Lys-Ser-Gly-Ile-Phe + Val-Val-Asn-Gly-Leu-Val-Lys; Lys-Ser-Gly-Val-Phe-His-Val-Asn-Gly-Lys + H2O -> Lys-Ser-Gly-Val-Phe + His-Val-Asn-Gly-Lys; Lys-Ser-Gly-Val-Phe-Ser-Val-Asn-Gly-Leu-Val-Lys + H2O -> Lys-Ser-Gly-Val-Phe + Ser-Val-Asn-Gly-Leu-Val-Lys; Lys-Ser-Gly-Val-Phe-Val-Val-Asn-Gly-Leu-Val-Lys + H2O -> Lys-Ser-Gly-Val-Phe + Val-Val-Asn-Gly-Leu-Val-Lys; Lys-Ser-Gly-Val-Phe-Val-Val-Asn-Gly-Lys + H2O -> Lys-Ser-Gly-Val-Phe + Val-Val-Asn-Gly-Lys; Lys-Ser-Gly-Val-Phe-Val-Val-Gln-Gly-Leu-Val-Lys + H2O -> Lys-Ser-Gly-Val-Phe + Val-Val-Gln-Gly-Leu-Val-Lys; Lys-Ser-Gly-Val-Phe-Val-Val-Thr-Gly-Leu-Val-Lys + H2O -> Lys-Ser-Gly-Val-Phe + Val-Val-Thr-Gly-Leu-Val-Lys; Lys-Ser-Phe-Val-Phe-Val-Val-Asn-Gly-Leu-Val-Lys + H2O -> Lys-Ser-Phe-Val-Phe + Val-Val-Asn-Gly-Leu-Val-Lys; cleavage of the HIV-1 protease substrate (4-aminobenzoic acid)-Thr-Ile-Nle-Phe-(NO2)-Gln-Arg-NH2 is undetectable after 1 h
Inhibitors (-): Ac-Gly-Ser-Gly-Val-Phe-Psi[CH2NH2]-Val-Val-Asn-Gly-Leu; Gly-Ser-Gly-Val-Phe[CH2NH]-Val-Val-Asn-Gly-Leu (IC50: 0.0004 mM); Gly-Ser-Gly-Val-Phe[CHOHCH2]-Val-Val-Asn-Gly-Leu (IC50: 0.005 mM)
IC50: 0.0004 mM for Gly-Ser-Gly-Val-Phe[CH2NH]-Val-Val-Asn-Gly-Leu (IC50: 0.0004 mM); 0.005 mM for Gly-Ser-Gly-Val-Phe[CHOHCH2]-Val-Val-Asn-Gly-Leu (IC50: 0.005 mM)
KM: 0.013 mM for Arg-Ala-Leu-Thr-Lys-(4-aminobenzoic acid)-Val-Gln-Phe-(NO2)-Val-Gln-Ser-Lys-Gly-Arg-NH2
kcat: 0.11 s-1 for Arg-Ala-Leu-Thr-Lys-(4-aminobenzoic acid)-Val-Gln-Phe-(NO2)-Val-Gln-Ser-Lys-Gly-Arg-NH2

Laco, G.S.; Fitzgerald, M.C.; Morris, G.M.; Olson, A.J.; Kent, S.B.; Elder, J.H. Molecular analysis of the feline immunodeficiency virus protease: generation of a novel form of the protease by autoproteolysis and construction of cleavage-resistant proteases (1997), J. Virol., 71, 5505-5511.
Organisms: feline immunodeficiency virus
Natural substrates and products: the enzyme is essential for virion maturation and subsequent viral replication in that it cleaves the Gag and Gag/Pol polyproteins at eight sites to release the respective structural proteins and enzymes
Post-translational modification: proteolytic modification (the enzyme is expressed in vivo as part of the Gag/Pol polyprotein and, after autoprocessing out of the polyprotein, has a unit length of 116 amino acids, N-terminal Tyr, C-terminal Met)
Variants: D30N (mutant enzyme can bind substrate but is inactive); G5I/N55T (only 25% loss of activity after 16 h at pH 7.0, 37°C, in 0.2 M NaCl, compared to 65% loss of the wild-type enzyme); construction of cleavage-resistant mutants which have Km-values and turnover numbers similar to those of the wild-type enzyme; N55T (only 25% loss of activity after 16 h at pH 7.0, 37°C, in 0.2 M NaCl, compared to 65% loss of the wild-type enzyme)
pH stability: 7 (37°C, 0.2 M NaCl, wild-type enzyme loses 65% of ist activity)
Thermal stability: 37 °C (pH 7.0, 0.2 M NaCl, wild-type enzyme loses 65% of its activity)
Cloning: expression in Escherichia coli, unit-length enzyme with the addition of a Met and Ala at the N-terminus. This results in an enzyme with only an additional Ala on the N-terminus with respect to the wild-type enzyme. The N-terminal Met is removed during expression presumably by an Escherichia coli methionine amino peptidase
Purification: during purification the recombinant enzyme underwent autoproteolysis to give discrete cleavage products. Construction of cleavage-resistant proteases which have Km and turnover-values similar to thoses of wild-type enzyme

Lin, Y.C.; Beck, Z.; Lee, T.; Le, V.D.; Morris, G.M.; Olson, A.J.; Wong, C.H.; Elder, J.H. Alteration of substrate and inhibitor specificity of feline immunodeficiency virus protease (2000), J. Virol., 74, 4710-4720.
Organisms: feline immunodeficiency virus
Substrates and products: Ala-Leu-Thr-Lys-Val-Gln-Val-Val-Gln-Ser-Lys-Gly + H2O -> Ala-Leu-Thr-Lys-Val-Gln + Val-Val-Gln-Ser-Lys-Gly; Ile-Arg-Lys-Ile-Leu-Phe-Leu-Asp-Gly + H2O -> Ile-Arg-Lys-Ile-Leu + Phe-Leu-Asp-Gly
KM: 0.0056 mM for Ala-Leu-Thr-Lys-Val-Gln-Val-Val-Gln-Ser-Lys-Gly (pH 5.25, mutant enzyme I37V/V59I); 0.01 mM for Ala-Leu-Thr-Lys-Val-Gln-Val-Val-Gln-Ser-Lys-Gly (pH 5.25, mutant enzyme I37V); 0.0114 mM for Ala-Leu-Thr-Lys-Val-Gln-Val-Val-Gln-Ser-Lys-Gly (pH 5.25, mutant enzyme V59I); 0.0156 mM for Ala-Leu-Thr-Lys-Val-Gln-Val-Val-Gln-Ser-Lys-Gly (pH 5.25, mutant enzyme N55M); 0.0159 mM for Ala-Leu-Thr-Lys-Val-Gln-Val-Val-Gln-Ser-Lys-Gly (pH 5.25, mutant enzyme I37V/N55M); 0.018 mM for Ala-Leu-Thr-Lys-Val-Gln-Val-Val-Gln-Ser-Lys-Gly (pH 5.25, mutant enzyme Q99V); 0.0193 mM for Ala-Leu-Thr-Lys-Val-Gln-Val-Val-Gln-Ser-Lys-Gly (pH 5.25, mutant enzyme L97T/I98P/Q99V/P100N/L101I); 0.0205 mM for Ala-Leu-Thr-Lys-Val-Gln-Val-Val-Gln-Ser-Lys-Gly (pH 5.25, mutant enzyme I37V/M56I); 0.0244 mM for Ala-Leu-Thr-Lys-Val-Gln-Val-Val-Gln-Ser-Lys-Gly (pH 5.25, mutant enzyme L101I); 0.0256 mM for Ala-Leu-Thr-Lys-Val-Gln-Val-Val-Gln-Ser-Lys-Gly (pH 5.25, wild-type enzyme); 0.0278 mM for Ala-Leu-Thr-Lys-Val-Gln-Val-Val-Gln-Ser-Lys-Gly (pH 5.25, mutant enzyme M56I); 0.0351 mM for Ala-Leu-Thr-Lys-Val-Gln-Val-Val-Gln-Ser-Lys-Gly (pH 5.25, mutant enzyme I98P); 0.0372 mM for Ala-Leu-Thr-Lys-Val-Gln-Val-Val-Gln-Ser-Lys-Gly (pH 5.25, mutant enzyme I37V/Q54K); 0.156 mM for Ala-Leu-Thr-Lys-Val-Gln-Val-Val-Gln-Ser-Lys-Gly (pH 5.25, mutant enzyme Q54K); 0.271 mM for Ala-Leu-Thr-Lys-Val-Gln-Val-Val-Gln-Ser-Lys-Gly (pH 5.25, mutant enzyme I57G/G62F); 0.462 mM for Ile-Arg-Lys-Ile-Leu-Phe-Leu-Asp-Gly (pH 5.25, mutant enzyme Q99V); 0.542 mM for Ile-Arg-Lys-Ile-Leu-Phe-Leu-Asp-Gly (pH 5.25, mutant enzyme I37V); 0.582 mM for Ile-Arg-Lys-Ile-Leu-Phe-Leu-Asp-Gly (pH 5.25, mutant enzyme N55M); 0.739 mM for Ile-Arg-Lys-Ile-Leu-Phe-Leu-Asp-Gly (pH 5.25, mutant enzyme I37V/N55M); 0.832 mM for Ile-Arg-Lys-Ile-Leu-Phe-Leu-Asp-Gly (pH 5.25, mutant enzyme I37V/V59I); 1.183 mM for Ile-Arg-Lys-Ile-Leu-Phe-Leu-Asp-Gly (pH 5.25, mutant enzyme V59I); 1.4 mM for Ile-Arg-Lys-Ile-Leu-Phe-Leu-Asp-Gly (pH 5.25, wild-type enzyme); 1.845 mM for Ile-Arg-Lys-Ile-Leu-Phe-Leu-Asp-Gly (pH 5.25, mutant enzyme M56I)
kcat: 0.0015 s-1 for Ala-Leu-Thr-Lys-Val-Gln-Val-Val-Gln-Ser-Lys-Gly (pH 5.25, mutant enzyme I57G/G62F); 0.002 s-1 for Ala-Leu-Thr-Lys-Val-Gln-Val-Val-Gln-Ser-Lys-Gly (pH 5.25, mutant enzyme L101I); 0.0035 s-1 for Ala-Leu-Thr-Lys-Val-Gln-Val-Val-Gln-Ser-Lys-Gly (pH 5.25, mutant enzyme L97T/I98P/Q99V/P100N/L101I); 0.00367 s-1 for Ala-Leu-Thr-Lys-Val-Gln-Val-Val-Gln-Ser-Lys-Gly (pH 5.25, mutant enzyme Q54K); 0.00533 s-1 for Ala-Leu-Thr-Lys-Val-Gln-Val-Val-Gln-Ser-Lys-Gly (pH 5.25, mutant enzyme I37V/Q54K); 0.00617 s-1 for Ala-Leu-Thr-Lys-Val-Gln-Val-Val-Gln-Ser-Lys-Gly (pH 5.25, mutant enzyme I37V/V59I); 0.00833 s-1 for Ala-Leu-Thr-Lys-Val-Gln-Val-Val-Gln-Ser-Lys-Gly (pH 5.25, mutant enzyme V59I); 0.00983 s-1 for Ala-Leu-Thr-Lys-Val-Gln-Val-Val-Gln-Ser-Lys-Gly (pH 5.25, mutant enzyme I37V); 0.0102 s-1 for Ala-Leu-Thr-Lys-Val-Gln-Val-Val-Gln-Ser-Lys-Gly (pH 5.25, mutant enzyme I37V/N55M); 0.0113 s-1 for Ala-Leu-Thr-Lys-Val-Gln-Val-Val-Gln-Ser-Lys-Gly (pH 5.25, mutant enzyme I98P); 0.0123 s-1 for Ala-Leu-Thr-Lys-Val-Gln-Val-Val-Gln-Ser-Lys-Gly (pH 5.25, mutant enzyme N55M); 0.0142 s-1 for Ala-Leu-Thr-Lys-Val-Gln-Val-Val-Gln-Ser-Lys-Gly (pH 5.25, mutant enzyme M56I); 0.0165 s-1 for Ala-Leu-Thr-Lys-Val-Gln-Val-Val-Gln-Ser-Lys-Gly (pH 5.25, mutant enzyme Q99V); 0.0173 s-1 for Ala-Leu-Thr-Lys-Val-Gln-Val-Val-Gln-Ser-Lys-Gly (pH 5.25, wild-type enzyme); 0.0223 s-1 for Ala-Leu-Thr-Lys-Val-Gln-Val-Val-Gln-Ser-Lys-Gly (pH 5.25, mutant enzyme I37V/V59I); 0.945 s-1 for Ile-Arg-Lys-Ile-Leu-Phe-Leu-Asp-Gly (pH 5.25, mutant enzyme M56I); 1.81 s-1 for Ile-Arg-Lys-Ile-Leu-Phe-Leu-Asp-Gly (pH 5.25, wild-type enzyme); 2.27 s-1 for Ile-Arg-Lys-Ile-Leu-Phe-Leu-Asp-Gly (pH 5.25, mutant enzyme I37V/V59I); 2.51 s-1 for Ile-Arg-Lys-Ile-Leu-Phe-Leu-Asp-Gly (pH 5.25, mutant enzyme V59I); 2.65 s-1 for Ile-Arg-Lys-Ile-Leu-Phe-Leu-Asp-Gly (pH 5.25, mutant enzyme Q99V); 2.69 s-1 for Ile-Arg-Lys-Ile-Leu-Phe-Leu-Asp-Gly (pH 5.25, mutant enzyme N55M); 3.56 s-1 for Ile-Arg-Lys-Ile-Leu-Phe-Leu-Asp-Gly (pH 5.25, mutant enzyme I37V); 4 s-1 for Ile-Arg-Lys-Ile-Leu-Phe-Leu-Asp-Gly (pH 5.25, mutant enzyme I37V/N55M)
Variants: I35D (mutant enzyme shows no activity against either FIV or HIV substrates); I35D/I37V (mutant enzyme shows no activity against either FIV or HIV substrates); I35D/I37V/L97T/I98P/Q99V/P100N/L101I (mutant enzyme shows no activity against either FIV or HIV substrates); I35D/I37V/Q54K/N55M/M56I/I57G/V59I (mutant enzyme shows no activity against either FIV or HIV substrates); I35D/I37V/Q54K/N55M/M56I/I57G/V59I/L97T/I98P/Q99V/ (mutant enzyme shows no activity against either FIV or HIV substrates); I35D/I57G (mutant enzyme shows no activity against either FIV or HIV substrates); I35D/M56I (mutant enzyme shows no activity against either FIV or HIV substrates); I35D/Q54K (mutant enzyme shows no activity against either FIV or HIV substrates); I35D/V59I (mutant enzyme shows no activity against either FIV or HIV substrates); I37V (mutant enzyme with full activity. Significant increase in activity against the HIV-I reverse transcriptase/integrase and P2/nucleocapsid junction peptides compared with wild-type enzyme. Increase in activity against two rapidly cleaved peptides selected by cleavage of phage display library with HIV-I protease. Mutant enzyme compared with wild-type enzyme shows inhibitor specificity more similar to that of the HIV-1 protease); I57G (mutant enzyme shows no activity against either FIV or HIV substrates); I98P (mutant enzyme with dramatically reduced activity); L101I (mutant enzyme with dramatically reduced activity); M56I (mutant enzyme with full activity. Mutant enzyme compared with wild-type enzyme shows inhibitor specificity more similar to that of the HIV-1 protease); N55M (mutant enzyme with full activity. Significant increase in activity against the HIV-I reverse transcriptase/integrase and P2/nucleocapsid junction peptides compared with wild-type enzyme. Mutant enzyme compared with wild-type enzyme shows inhibitor specificity more similar to that of the HIV-1 protease); Q64K (mutant enzyme with dramatically reduced activity); Q99V (mutant enzyme with full activit. Significant increase in activity against the HIV-I reverse transcriptase/integrase and P2/nucleocapsid junction peptides compared with wild-type enzyme. Increase in activity against two rapidly cleaved peptides selected by cleavage of phage display library with HIV-I protease. Mutant enzyme compared with wild-type enzyme shows inhibitor specificity more similar to that of the HIV-1 protease); V59I (mutant enzyme with full activity. Significant increase in activity against the HIV-I reverse transcriptase/integrase and P2/nucleocapsid junction peptides compared with wild-type enzym. Increase in activity against two rapidly cleaved peptides selected by cleavage of phage display library with HIV-I protease. Mutant enzyme compared with wild-type enzyme shows inhibitor specificity more similar to that of the HIV-1 protease)

Le, V.D.; Mak, C.C.; Lin, Y.C.; Elder, J.H.; Wong, C.H. Structure-activity studies of FIV and HIV protease inhibitors containing allophenylnorstatine (2001), Bioorg. Med. Chem., 9, 1185-1195.
Organisms: feline immunodeficiency virus
Inhibitors (-): (1-[1-[1-(4-[2-[2-(2-Benzyloxycarbonylamino-3-hydroxy-propionylamino)-propionylamino]-3-methyl-butyrylamino]-2,3-dihydroxy-1,4-diphenyl-butylcarbamoyl)-2-methyl-propylcarbamoyl]-ethylcarbamoyl]-2-hydroxy-ethyl)-carbamic acid benzyl ester (IC50: 128 nM); 2-(2-Benzenesulfonylamino-propionylamino)-N-[4-[2-(2-benzenesulfonylamino-propionylamino)-3-methyl-butyrylamino]-2,3-dihydroxy-1,4-diphenyl-butyl]-3-methyl-butyramide (IC50: 138 nM); 2-[2-(4-Bromo-benzenesulfonylamino)-propionylamino]-N-(4-[2-[2-(4-bromo-benzenesulfonylamino)-propionylamino]-3-methyl-butyrylamino]-2,3-dihydroxy-1,4-diphenyl-butyl)-3-methyl-butyramide (IC50: 141 nM); 2-[2-Acetylamino-3-(1H-indol-3-yl)-propionylamino]-N-(4-[2-[2-acetylamino-3-(1H-indol-3-yl)-propionylamino]-3-methyl-butyrylamino]-1-benzyl-2,3-dihydroxy-5-phenyl-pentyl)-3-methyl-butyramide (IC50: 212 nM); 3-(2-Hydroxy-3-[2-[2-(hydroxy-methyl-amino)-3-phenyl-propionylamino]-3-methyl-butyrylamino]-4-phenyl-butyryl)-5,5-dimethyl-thiazolidine-4-carboxylic acid (2-methoxyamino-3-methyl-butyryl)-amide (IC50: 48 nM); 3-(2-Hydroxy-3-[2-[2-(hydroxy-methyl-amino)-3-phenyl-propionylamino]-3-methyl-butyrylamino]-4-phenyl-butyryl)-5,5-dimethyl-thiazolidine-4-carboxylic acid (3-methyl-2-methylamino-butyryl)-amide (IC50: 117 nM); 3-(2-Hydroxy-3-[2-[2-(hydroxy-methyl-amino)-propionylamino]-3-methyl-butyrylamino]-4-phenyl-butyryl)-5,5-dimethyl-thiazolidine-4-carboxylic acid (2-methoxyamino-3-methyl-butyryl)-amide (IC50: 182 nM); 3-(3-[2-[2-Acetylamino-3-(1H-indol-3-yl)-propionylamino]-3-methyl-butyrylamino]-2-hydroxy-4-phenyl-butyryl)-5,5-dimethyl-thiazolidine-4-carboxylic acid (2-methoxyamino-3-methyl-butyryl)-amide (IC50: 256 nM); 3-(3-[2-[2-Acetylamino-3-(1H-indol-3-yl)-propionylamino]-3-methyl-butyrylamino]-2-hydroxy-4-phenyl-butyryl)-5,5-dimethyl-thiazolidine-4-carboxylic acid (3-methyl-2-methylamino-butyryl)-amide (IC50: 80 nM); 3-(3-[2-[2-Acetylamino-3-(1H-indol-3-yl)-propionylamino]-3-methyl-butyrylamino]-2-hydroxy-4-phenyl-butyryl)-thiazolidine-4-carboxylic acid (2-methoxyamino-3-methyl-butyryl)-amide (IC50: 0.0012 mM); N-(2,3-Dihydroxy-4-[2-[2-(4-methoxy-benzenesulfonylamino)-propionylamino]-3-methyl-butyrylamino]-1,4-diphenyl-butyl)-2-[2-(4-methoxy-benzenesulfonylamino)-propionylamino]-3-methyl-butyramide (IC50: 310 nM); N-(2,3-Dihydroxy-4-[3-methyl-2-[2-(3-p-tolyl-ureido)-propionylamino]-butyrylamino]-1,4-diphenyl-butyl)-3-methyl-2-[2-(3-p-tolyl-ureido)-propionylamino]-butyramide (IC50: 0.2 mM); N-(2,3-Dihydroxy-4-[3-methyl-2-[2-(toluene-4-sulfonylamino)-propionylamino]-butyrylamino]-1,4-diphenyl-butyl)-3-methyl-2-[2-(4-methyl-cyclohexa-1,3-dienesulfonylamino)-propionylamino]-butyramide (IC50: 17 nM); N-(2,3-Dihydroxy-4-[3-methyl-2-[2-(toluene-4-sulfonylamino)-propionylamino]-butyrylamino]-1,4-diphenyl-butyl)-3-methyl-2-[2-(4-nitro-cyclohexa-1,3-dienesulfonylamino)-propionylamino]-butyramide (IC50: 228 nM); N-[1-(1-[2,3-Dihydroxy-4-[3-methyl-2-(2-nicotinylamino-propionylamino)-butyrylamino]-1,4-diphenyl-butylcarbamoyl]-2-methyl-propylcarbamoyl)-ethyl]-nicotinamide (62 nM); N-[1-(1-[4-[2-(2-Benzoylamino-propionylamino)-3-methyl-butyrylamino]-2,3-dihydroxy-1,4-diphenyl-butylcarbamoyl]-2-methyl-propylcarbamoyl)-ethyl]-benzamide (IC50: 156 nM); N-[2,3-Dihydroxy-4-(2-[2-[3-(4-methoxy-phenyl)-ureido]-propionylamino]-3-methyl-butyrylamino)-1,4-diphenyl-butyl]-2-[2-[3-(4-methoxy-phenyl)-ureido]-propionylamino]-3-methyl-butyramide (IC50: 0.2 mM); N-[2,3-Dihydroxy-4-(3-methyl-2-[2-[3-(4-trifluoromethoxy-phenyl)-ureido]-propionylamino]-butyrylamino)-1,4-diphenyl-butyl]-3-methyl-2-[2-[3-(4-trifluoromethoxy-phenyl)-ureido]-propionylamino]-butyramide (IC50: 0.119 mM); N-[2,3-Dihydroxy-4-(3-methyl-2-[2-[3-(4-trifluoromethyl-phenyl)-ureido]-propionylamino]-butyrylamino)-1,4-diphenyl-butyl]-3-methyl-2-[2-[3-(4-trifluoromethyl-phenyl)-ureido]-propionylamino]-butyramide (IC50: 0.2 mM); N-[2,3-Dihydroxy-4-[3-methyl-2-(2-phenylmethanesulfonylamino-propionylamino)-butyrylamino]-1,4-diphenyl-butyl]-3-methyl-2-(2-phenylmethanesulfonylamino-propionylamino)-butyramide (IC50: 118 nM)
Inhibitors (-): TL3 (IC50: 100 nM); [(1-[1-benzyl-4-[2-(2-benzyloxycarbonylamino-acetylamino)-3-methyl-butyrylamino]-2,3-dihydroxy-5-phenyl-pentylcarbamoyl]-2-methyl-propylcarbamoyl)-methyl]-carbamic acid benzyl ester; [1-(1-[1-Benzyl-2,3,3-trihydroxy-3-[4-(2-methoxyamino-3-methyl-butyrylcarbamoyl)-5,5-dimethyl-thiazolidin-3-yl]-propylcarbamoyl]-2-methyl-propylcarbamoyl)-ethyl]-carbamic acid benzyl ester (IC50: 200 nM); [1-(1-[1-Benzyl-2-hydroxy-3-[4-(2-methoxyamino-3-methyl-butyrylcarbamoyl)-5,5-dimethyl-thiazolidin-3-yl]-3-oxo-propylcarbamoyl]-2-methyl-propylcarbamoyl)-2-(1H-indol-3-yl)-ethyl]-carbamic acid benzyl ester (IC50: 0.001 mM); [1-(1-[1-Benzyl-2-hydroxy-3-[4-(2-methoxyamino-3-methyl-butyrylcarbamoyl)-5,5-dimethyl-thiazolidin-3-yl]-3-oxo-propylcarbamoyl]-2-methyl-propylcarbamoyl)-ethyl]-carbamic acid benzyl ester (IC50: 0.019 mM); [1-(1-[1-Benzyl-2-hydroxy-3-[4-(2-methoxyamino-3-methyl-butyrylcarbamoyl)-5,5-dimethyl-thiazolidin-3-yl]-propylcarbamoyl]-2-methyl-propylcarbamoyl)-ethyl]-carbamic acid benzyl ester (IC50: 0.0052 mM); [1-(1-[1-benzyl-4-[2-(2-benzyloxycarbonylamino-3-phenyl-propionylamino)-3-methyl-butyrylamino]-2,3-dihydroxy-5-phenyl-pentylcarbamoyl]-2-methyl-propylcarbamoyl)-2-phenyl-ethyl]-carbamic acid benzyl ester (IC50: 0.0092); [1-(1-[1-benzyl-4-[2-(2-benzyloxycarbonylamino-4-methyl-pentanoylamino)-3-methyl-butyrylamino]-2,3-dihydroxy-5-phenyl-pentylcarbamoyl]-2-methyl-propylcarbamoyl)-3-methyl-butyl]-carbamic acid benzyl ester; [1-(1-[1-benzyl-4-[2-(2-benzyloxycarbonylamino-propionylamino)-3-methyl-butyrylamino]-2,3-dihydroxy-5-phenyl-pentylcarbamoyl]-2-methyl-propylcarbamoyl)-ethyl]-carbamic acid benzyl ester; [1-(1-[4-[2-(2-Benzyloxycarbonylamino-propionylamino)-3-methyl-butyrylamino]-2,3-dihydroxy-1,4-diphenyl-butylcarbamoyl]-2-methyl-propylcarbamoyl)-ethyl]-carbamic acid benzyl ester (IC50: 100 nM); [1-[1-(1-Benzyl-3-[4-[2-(2-benzyloxycarbonylamino-propionylamino)-3-methyl-butyrylcarbamoyl]-5,5-dimethyl-thiazolidin-3-yl]-2,3,3-trihydroxy-propylcarbamoyl)-2-methyl-propylcarbamoyl]-ethyl]-carbamic acid benzyl ester (IC50: 95 nM)
Ki: 0.000041 mM for [1-(1-[1-benzyl-4-[2-(2-benzyloxycarbonylamino-propionylamino)-3-methyl-butyrylamino]-2,3-dihydroxy-5-phenyl-pentylcarbamoyl]-2-methyl-propylcarbamoyl)-ethyl]-carbamic acid benzyl ester; 0.000156 mM for [(1-[1-benzyl-4-[2-(2-benzyloxycarbonylamino-acetylamino)-3-methyl-butyrylamino]-2,3-dihydroxy-5-phenyl-pentylcarbamoyl]-2-methyl-propylcarbamoyl)-methyl]-carbamic acid benzyl ester; 0.000159 mM for [1-(1-[1-benzyl-4-[2-(2-benzyloxycarbonylamino-4-methyl-pentanoylamino)-3-methyl-butyrylamino]-2,3-dihydroxy-5-phenyl-pentylcarbamoyl]-2-methyl-propylcarbamoyl)-3-methyl-butyl]-carbamic acid benzyl ester; 0.007 mM for [1-(1-[1-benzyl-4-[2-(2-benzyloxycarbonylamino-3-phenyl-propionylamino)-3-methyl-butyrylamino]-2,3-dihydroxy-5-phenyl-pentylcarbamoyl]-2-methyl-propylcarbamoyl)-2-phenyl-ethyl]-carbamic acid benzyl ester
IC50: 0.000017 mM for N-(2,3-Dihydroxy-4-[3-methyl-2-[2-(toluene-4-sulfonylamino)-propionylamino]-butyrylamino]-1,4-diphenyl-butyl)-3-methyl-2-[2-(4-methyl-cyclohexa-1,3-dienesulfonylamino)-propionylamino]-butyramide (IC50: 17 nM); 0.000048 mM for 3-(2-Hydroxy-3-[2-[2-(hydroxy-methyl-amino)-3-phenyl-propionylamino]-3-methyl-butyrylamino]-4-phenyl-butyryl)-5,5-dimethyl-thiazolidine-4-carboxylic acid (2-methoxyamino-3-methyl-butyryl)-amide (IC50: 48 nM); 0.00008 mM for 3-(3-[2-[2-Acetylamino-3-(1H-indol-3-yl)-propionylamino]-3-methyl-butyrylamino]-2-hydroxy-4-phenyl-butyryl)-5,5-dimethyl-thiazolidine-4-carboxylic acid (3-methyl-2-methylamino-butyryl)-amide (IC50: 80 nM); 0.000095 mM for [1-[1-(1-Benzyl-3-[4-[2-(2-benzyloxycarbonylamino-propionylamino)-3-methyl-butyrylcarbamoyl]-5,5-dimethyl-thiazolidin-3-yl]-2,3,3-trihydroxy-propylcarbamoyl)-2-methyl-propylcarbamoyl]-ethyl]-carbamic acid benzyl ester (IC50: 95 nM); 0.0001 mM for [1-(1-[4-[2-(2-Benzyloxycarbonylamino-propionylamino)-3-methyl-butyrylamino]-2,3-dihydroxy-1,4-diphenyl-butylcarbamoyl]-2-methyl-propylcarbamoyl)-ethyl]-carbamic acid benzyl ester (IC50: 100 nM); 0.0001 mM for TL3 (IC50: 100 nM); 0.000117 mM for 3-(2-Hydroxy-3-[2-[2-(hydroxy-methyl-amino)-3-phenyl-propionylamino]-3-methyl-butyrylamino]-4-phenyl-butyryl)-5,5-dimethyl-thiazolidine-4-carboxylic acid (3-methyl-2-methylamino-butyryl)-amide (IC50: 117 nM); 0.000118 mM for N-[2,3-Dihydroxy-4-[3-methyl-2-(2-phenylmethanesulfonylamino-propionylamino)-butyrylamino]-1,4-diphenyl-butyl]-3-methyl-2-(2-phenylmethanesulfonylamino-propionylamino)-butyramide (IC50: 118 nM); 0.000128 mM for (1-[1-[1-(4-[2-[2-(2-Benzyloxycarbonylamino-3-hydroxy-propionylamino)-propionylamino]-3-methyl-butyrylamino]-2,3-dihydroxy-1,4-diphenyl-butylcarbamoyl)-2-methyl-propylcarbamoyl]-ethylcarbamoyl]-2-hydroxy-ethyl)-carbamic acid benzyl ester (IC50: 128 nM); 0.000138 mM for 2-(2-Benzenesulfonylamino-propionylamino)-N-[4-[2-(2-benzenesulfonylamino-propionylamino)-3-methyl-butyrylamino]-2,3-dihydroxy-1,4-diphenyl-butyl]-3-methyl-butyramide (IC50: 138 nM); 0.000141 mM for 2-[2-(4-Bromo-benzenesulfonylamino)-propionylamino]-N-(4-[2-[2-(4-bromo-benzenesulfonylamino)-propionylamino]-3-methyl-butyrylamino]-2,3-dihydroxy-1,4-diphenyl-butyl)-3-methyl-butyramide (IC50: 141 nM); 0.000156 mM for N-[1-(1-[4-[2-(2-Benzoylamino-propionylamino)-3-methyl-butyrylamino]-2,3-dihydroxy-1,4-diphenyl-butylcarbamoyl]-2-methyl-propylcarbamoyl)-ethyl]-benzamide (IC50: 156 nM); 0.000182 mM for 3-(2-Hydroxy-3-[2-[2-(hydroxy-methyl-amino)-propionylamino]-3-methyl-butyrylamino]-4-phenyl-butyryl)-5,5-dimethyl-thiazolidine-4-carboxylic acid (2-methoxyamino-3-methyl-butyryl)-amide (IC50: 182 nM); 0.0002 mM for [1-(1-[1-Benzyl-2,3,3-trihydroxy-3-[4-(2-methoxyamino-3-methyl-butyrylcarbamoyl)-5,5-dimethyl-thiazolidin-3-yl]-propylcarbamoyl]-2-methyl-propylcarbamoyl)-ethyl]-carbamic acid benzyl ester (IC50: 200 nM); 0.000212 mM for 2-[2-Acetylamino-3-(1H-indol-3-yl)-propionylamino]-N-(4-[2-[2-acetylamino-3-(1H-indol-3-yl)-propionylamino]-3-methyl-butyrylamino]-1-benzyl-2,3-dihydroxy-5-phenyl-pentyl)-3-methyl-butyramide (IC50: 212 nM); 0.000228 mM for N-(2,3-Dihydroxy-4-[3-methyl-2-[2-(toluene-4-sulfonylamino)-propionylamino]-butyrylamino]-1,4-diphenyl-butyl)-3-methyl-2-[2-(4-nitro-cyclohexa-1,3-dienesulfonylamino)-propionylamino]-butyramide (IC50: 228 nM); 0.000256 mM for 3-(3-[2-[2-Acetylamino-3-(1H-indol-3-yl)-propionylamino]-3-methyl-butyrylamino]-2-hydroxy-4-phenyl-butyryl)-5,5-dimethyl-thiazolidine-4-carboxylic acid (2-methoxyamino-3-methyl-butyryl)-amide (IC50: 256 nM); 0.00031 mM for N-(2,3-Dihydroxy-4-[2-[2-(4-methoxy-benzenesulfonylamino)-propionylamino]-3-methyl-butyrylamino]-1,4-diphenyl-butyl)-2-[2-(4-methoxy-benzenesulfonylamino)-propionylamino]-3-methyl-butyramide (IC50: 310 nM); 0.001 mM for [1-(1-[1-Benzyl-2-hydroxy-3-[4-(2-methoxyamino-3-methyl-butyrylcarbamoyl)-5,5-dimethyl-thiazolidin-3-yl]-3-oxo-propylcarbamoyl]-2-methyl-propylcarbamoyl)-2-(1H-indol-3-yl)-ethyl]-carbamic acid benzyl ester (IC50: 0.001 mM)
IC50: 0.0012 mM for 3-(3-[2-[2-Acetylamino-3-(1H-indol-3-yl)-propionylamino]-3-methyl-butyrylamino]-2-hydroxy-4-phenyl-butyryl)-thiazolidine-4-carboxylic acid (2-methoxyamino-3-methyl-butyryl)-amide (IC50: 0.0012 mM); 0.0052 mM for [1-(1-[1-Benzyl-2-hydroxy-3-[4-(2-methoxyamino-3-methyl-butyrylcarbamoyl)-5,5-dimethyl-thiazolidin-3-yl]-propylcarbamoyl]-2-methyl-propylcarbamoyl)-ethyl]-carbamic acid benzyl ester (IC50: 0.0052 mM); 0.019 mM for [1-(1-[1-Benzyl-2-hydroxy-3-[4-(2-methoxyamino-3-methyl-butyrylcarbamoyl)-5,5-dimethyl-thiazolidin-3-yl]-3-oxo-propylcarbamoyl]-2-methyl-propylcarbamoyl)-ethyl]-carbamic acid benzyl ester (IC50: 0.019 mM); 0.119 mM for N-[2,3-Dihydroxy-4-(3-methyl-2-[2-[3-(4-trifluoromethoxy-phenyl)-ureido]-propionylamino]-butyrylamino)-1,4-diphenyl-butyl]-3-methyl-2-[2-[3-(4-trifluoromethoxy-phenyl)-ureido]-propionylamino]-butyramide (IC50: 0.119 mM); 0.2 mM for N-[2,3-Dihydroxy-4-(3-methyl-2-[2-[3-(4-trifluoromethyl-phenyl)-ureido]-propionylamino]-butyrylamino)-1,4-diphenyl-butyl]-3-methyl-2-[2-[3-(4-trifluoromethyl-phenyl)-ureido]-propionylamino]-butyramide (IC50: 0.2 mM); 0.2 mM for N-(2,3-Dihydroxy-4-[3-methyl-2-[2-(3-p-tolyl-ureido)-propionylamino]-butyrylamino]-1,4-diphenyl-butyl)-3-methyl-2-[2-(3-p-tolyl-ureido)-propionylamino]-butyramide (IC50: 0.2 mM); 0.2 mM for N-[2,3-Dihydroxy-4-(2-[2-[3-(4-methoxy-phenyl)-ureido]-propionylamino]-3-methyl-butyrylamino)-1,4-diphenyl-butyl]-2-[2-[3-(4-methoxy-phenyl)-ureido]-propionylamino]-3-methyl-butyramide (IC50: 0.2 mM)